a cis-delta21-3-hydroxyC40:1-[acp] (cpd28457) in ModelSEED biochemistry

formula C54H102N3O10PR2S, charge 0; SMILES *[NH2+][C@@H](COP(=O)([O-])OCC(C)(C)[C@@H](O)C(=O)NCCC(=O)NCCSC(=O)C[C@H](O)CCCCCCCCCCCCCCCCCCC/C=C\CCCCCCCCCCCCCCCC)C(*)=O

Synonyms: cis-delta21-3-hydroxyC40-ACPs

MetaCyc cis-delta21-3-hydroxyC40-ACPs

Formed in:
- NADPH + H+ + a cis-delta21-3-oxo-C40:1-[acp] <=> NADP + a cis-delta21-3-hydroxyC40:1-[acp] (rxn26607, EC 1.1.1.100)
Consumed in:
- a cis-delta21-3-hydroxyC40:1-[acp] <=> H2O + a trans-delta2-cis-delta21-C40:2-[acp] (rxn26631)